MNXR180573: JM_Cre_644

Reaction: ATP (MNXM3) [side 1] + L-isoleucine (MNXM728337) [side 2] = ADP (MNXM40333) [side 1] + L-isoleucine (MNXM728337) [side 1]
Not balanced or not checked. Transport between compartments.

The same reaction in each source database:
- ModelSEED rxn34124 (JM_Cre_644): ATP [inside] + Isoleucine [outside] = ADP [inside] + Isoleucine [inside]
